FBL
Type: protein
Organism: Homo sapiens
Identifier: P22087
Protein name: rRNA 2'-O-methyltransferase fibrillarin

Curated causal relations that act on it:
SIRT7 (NAD-dependent protein deacetylase sirtuin-7) up-regulates the activity of FBL by deacetylation at Lys206 (DLINLAKkRTNIIPV), Lys121 (GESVYGEkRVSISEG), Lys102 (GVFICRGkEDALVTK), Lys205 (RDLINLAkKRTNIIP).
  Evidence (PMID 30540930): Here, we show that FBL is acetylated at several lysine residues by the acetyltransferase CBP and deacetylated by SIRT7. hyperacetylation impairs the interaction of FBL with histone H2A and chromatin, thereby compromising H2AQ104 methylation (H2AQ104me) and rDNA transcription. SIRT7-dependent deacetylation of FBL ensures H2AQ104me and high levels of rRNA synthesis during interphase.  Global acetylome studies have shown that FBL is acetylated at four conserved lysine residues (K102, K121, K205, and K206)

USP36 (Ubiquitin carboxyl-terminal hydrolase 36) stabilizes FBL by deubiquitination.
  Evidence (PMID 19208757; Homo sapiens, HeLa cell): USP36 deubiquitylated the nucleolar proteins nucleophosmin/B23 and fibrillarin, and stabilized them by counteracting ubiquitylation-mediated proteasomal degradation.

CREBBP (Histone lysine acetyltransferase CREBBP) down-regulates the activity of FBL by acetylation at Lys102 (GVFICRGkEDALVTK), Lys206 (DLINLAKkRTNIIPV), Lys205 (RDLINLAkKRTNIIP), Lys121 (GESVYGEkRVSISEG).
  Evidence (PMID 30540930): Here, we show that FBL is acetylated at several lysine residues by the acetyltransferase CBP and deacetylated by SIRT7. hyperacetylation impairs the interaction of FBL with histone H2A and chromatin, thereby compromising H2AQ104 methylation (H2AQ104me) and rDNA transcription. SIRT7-dependent deacetylation of FBL ensures H2AQ104me and high levels of rRNA synthesis during interphase.  Global acetylome studies have shown that FBL is acetylated at four conserved lysine residues (K102, K121, K205, and K206)